Peptidoglycan recycling in Paramagnetospirillum magneticum (strain ATCC 700264 / AMB-1) (Magnetospirillum magneticum)

Class: Cell wall biogenesis

Member: Anhydro-N-acetylmuramic acid kinase, gene anmK (amb3034), UniProt Q2W2T7, EC 2.7.1.170
  1,6-anhydro-N-acetyl-beta-muramate + ATP + H2O = N-acetyl-D-muramate 6-phosphate + ADP + H(+) [RHEA:24952]
  Evidence for the pathway: by sequence model
